Caption: Metabolic changes within the TCA cycle during growth of S. solfataricus P2 on phenol. Relative metabolite concentrations (squares) were expressed as fold-changes compared to the reference D-glucose. transcript abundance (solid circles) and flux distributions (dashed circles) were expressed as Log2 fold-changes compared to the reference D-glucose. Dotted arrows indicate multiple enzymatic reactions. Note that the fold-changes of spermidine and norspermidine exceeds the color scale with values of 28 and 30, respectively. This pathway is available at MetaboMAPS (accession: P103).
Paper: Utilization of Phenol as Carbon Source by the Thermoacidophilic Archaeon Saccharolobus solfataricus P2 Is Limited by Oxygen Supply and the Cellular Stress Response. Jacqueline Wolf, et al. Front Microbiol. 2020;11:587032. PMC7820114, F3
Pathway figure: Metabolic changes within the TCA cycle during growth of S
